ZDHHC19 (Homo sapiens): relations recorded in Comparative Toxicogenomics Database
This database curates links between chemicals and genes. Its gene-to-gene pairs are inferred by rule, often only because both genes are linked to the same chemical, so the cited papers may not show a direct effect.

ZDHHC19 has its state changed by CXCL8 [PMID 25435355, 28238931]; HSPA1A [PMID 25435355, 31730894].
ZDHHC19 is affected by 2-palmitoylglycerol [PMID 37199045]; 5-aza-2'-deoxycytidine [PMID 23300844]; Aflatoxin B2 alpha [PMID 30157460]; Resveratrol [PMID 23557933]; S-(1,2-dichlorovinyl)-L-cysteine [PMID 35811015]; aflatoxin B1 [PMID 30157460]; atrazine [PMID 22378314]; benzo[a]pyrene [PMID 25435355, 27901495, 30157460]; benzo[e]pyrene [PMID 30157460]; cisplatin [PMID 23300844]; lipopolysaccharide [PMID 35811015]; methapyrilene [PMID 30157460]; valproic acid [PMID 25979313].